MNXR156701: Exchange of ArgValCys

Reaction: Arginyl-Valyl-Cysteine [side 1] = Arginyl-Valyl-Cysteine [side 2]
Mass and charge balanced. Transport between compartments.
Compounds:
- Arginyl-Valyl-Cysteine (MNXM744636; biggM:argvalcys), C14H29N6O4S, charge 1, SMILES CC(C)[C@H](NC(=O)[C@H](N)CCCNC(N)=[NH2+])C(=O)N[C@H](CS)C(=O)O

The same reaction in each source database:
- BiGG EX_argvalcys_e (Exchange of ArgValCys): Arginyl-Valyl-Cysteine [model boundary] = Arginyl-Valyl-Cysteine [extracellular]
